Reaction: beta-D-fructose 6-phosphate (MNXM1107898) + NAD(P)H (MNXM162231) = NAD(P) (MNXM137) + D-mannitol 1-phosphate (MNXM90126)
Not balanced or not checked.

The same reaction in each source database:
- ModelSEED: D-mannitol, 1-(dihydrogenphosphate) + NAD-P-OR-NOP = H+ + beta-D-Fructose 6-phosphate + NADH-P-OR-NOP

Names: mannitol-1-phosphate dehydrogenase; RXN-11508.c
EC numbers: 1.1.1.-
Source identifiers: ModelSEED rxn21895
MetaNetX MNXR176066
